SESN2 (sestrin 2)
Homo sapiens, PhosphoSitePlus regulatory sites

UniProt: P58004

Modified sites with a known effect (3):
- K13 ubiquitylation: SECRAELkDYLRFAP | function: protein degradation | note: leucine-dependent nutrient sensing | PMID 31586034
- S73 phosphorylation: GLEALMSsGRVDNLA | domain PA26 | function: molecular association, regulation; intracellular localization | process: autophagy, induced | protein binding: ATP5A1 (induced) | PMID 32854424
- S254 phosphorylation: NNSGGFEsARDVEAL | domain PA26 | function: molecular association, regulation; intracellular localization | process: autophagy, induced | protein binding: ATP5A1 (induced) | PMID 32854424
